Thaumatin-like protein 2 (UniProt B3EWE5, HMDBP13703); also called Basic thaumatin-like protein

Organism: Manilkara zapota
Specific function: Basic thaumatin-like protein. Does not exhibit beta-1,3-glucanase activity with laminarin as substrate.

Gene Ontology
Biological process: defense response; response to biotic stimulus

References
PMID 24311523, PMID 12209110